TMIGD3 (Homo sapiens): relations recorded in Comparative Toxicogenomics Database

TMIGD3 is affected by leflunomide [PMID 28988120].